NPFF signalling
Organism: Mus musculus
Source: CellChatDB v2

Ligand -> receptor pairs (+ joins subunits):
1. Npff -> Npffr1 (secreted signaling; KEGG: mmu04080)
2. Npff -> Npffr2 (secreted signaling; KEGG: mmu04080)

Ligand-side genes: Npff (Pro-FMRFamide-related neuropeptide FF)
Receptor genes: Npffr1; Npffr2 (Neuropeptide FF receptor 2)